Complex: beta2AR-Gs complex
Species: Mammalia
Database: CORUM
Functions: regulation of G-protein coupled receptor protein signaling pathway
Purification: x-ray crystallography
Reference: PMID 21772288

Subunits (2):
- ADRB2: Beta-2 adrenergic receptor
- GNAS: Guanine nucleotide-binding protein G
